Organism: Chlamydia trachomatis serovar L2b (strain UCH-1/proctitis)

Sub-pathway: protoheme from protoporphyrin-IX
Step 1 of 1: Ferrochelatase, gene hemH (CTLon_0741), UniProt B0BCC3, EC 4.98.1.1
  heme b + 2 H(+) = protoporphyrin IX + Fe(2+) [RHEA:22584]
  Location: Cytoplasm
  Function: Catalyzes the ferrous insertion into protoporphyrin IX.
  Evidence for the pathway: by sequence model

Pathway: protoheme biosynthesis (porphyrin-containing compound metabolism) in Chlamydia trachomatis serovar L2b (strain UCH-1/proctitis).
